A KEGG ortholog group

Pathways
- Motor proteins (map04814)

Diseases
- Klippel-Feil syndrome (H00852)

Functional classification
- KEGG Orthology (KO) > Brite Hierarchies > Protein families: genetic information processing > Membrane trafficking
- KEGG Orthology (KO) > Brite Hierarchies > Protein families: signaling and cellular processes > Cytoskeleton proteins
- Membrane trafficking > Endosome - Golgi transport > Others > Others
- Membrane trafficking > Others > Actin-binding proteins > Myosins
- Cytoskeleton proteins > Eukaryotic cytoskeleton proteins > Actin filaments / Microfilaments > Actin-binding proteins > Myosins

This ortholog is myosin XVIII.
KEGG ortholog K10362
Symbol: MYO18

Genes in model organisms
- Homo sapiens (human): MYO18A, MYO18B
- Mus musculus (house mouse): Myo18a, Myo18b
- Drosophila melanogaster (fruit fly): Mhcl
- Rattus norvegicus (rat): Myo18b, Myo18a
- Danio rerio (zebrafish): myo18b, myo18ab, myo18aa

Cross-references
- GO: 0003774

References
- Dippold HC et al. GOLPH3 bridges phosphatidylinositol-4- phosphate and actomyosin to stretch and shape the Golgi to promote budding. Cell 139:337-51 (2009) doi:10.1016/j.cell.2009.07.052
